# SCN5A
Type: protein
Organism: Homo sapiens
Identifier: Q14524
Protein name: Sodium channel protein type 5 subunit alpha

Targets:
SCN5A up-regulates Action_potential (phenotype) (indirect). PMID 26043074
SCN5A up-regulates the quantity of sodium(1+) (chemical) by relocalization. PMID 27262167